Data on one enzyme class from the literature (BRENDA) (part 2 of 6)
Reaction: 2 R'-SH +
Substrates and products in Synechocystis sp. PCC 6803: thioredoxin A + cumene hydroperoxide -> thioredoxin A disulfide + H2O + cumene hydroxide [Perez-Perez 2009]; thioredoxin A + H2O2 -> thioredoxin A disulfide + 2 H2O [Perez-Perez 2009]; thioredoxin A + tert-butyl hydroperoxide -> thioredoxin A disulfide + H2O + tert-butyl alcohol [Perez-Perez 2009]; thioredoxin B + H2O2 -> thioredoxin B disulfide + 2 H2O [Perez-Perez 2009]; thioredoxin Q + H2O2 -> thioredoxin Q disulfide + 2 H2O [Perez-Perez 2009]
KM in Synechocystis sp. PCC 6803: 0.00074 mM for thioredoxin Q (pH 7.0, temperature not specified in the publication) [Perez-Perez 2009]; 0.0009 mM for thioredoxin A (pH 7.0, temperature not specified in the publication) [Perez-Perez 2009]; 0.0021 mM for thioredoxin Q (pH 7.0, temperature not specified in the publication) [Perez-Perez 2009]; 0.00218 mM for thioredoxin B (pH 7.0, temperature not specified in the publication) [Perez-Perez 2009]; 0.0026 mM for thioredoxin B (pH 7.0, temperature not specified in the publication) [Perez-Perez 2009]; 0.0026 mM for thioredoxin Q (pH 7.0, temperature not specified in the publication) [Perez-Perez 2009]; 0.0028 mM for thioredoxin Q (pH 7.0, temperature not specified in the publication) [Perez-Perez 2009]; 0.0029 mM for thioredoxin B (pH 7.0, temperature not specified in the publication) [Perez-Perez 2009]; 0.0046 mM for thioredoxin A (pH 7.0, temperature not specified in the publication) [Perez-Perez 2009]; 0.0066 mM for thioredoxin A (pH 7.0, temperature not specified in the publication) [Perez-Perez 2009]; 0.0096 mM for thioredoxin A (pH 7.0, temperature not specified in the publication) [Perez-Perez 2009]; 0.0122 mM for thioredoxin A (pH 7.0, temperature not specified in the publication) [Perez-Perez 2009]; 0.0173 mM for thioredoxin B (pH 7.0, temperature not specified in the publication) [Perez-Perez 2009]; 0.0208 mM for thioredoxin B (pH 7.0, temperature not specified in the publication) [Perez-Perez 2009]
kcat in Synechocystis sp. PCC 6803: 0.009 s-1 for thioredoxin B (pH 7.0, temperature not specified in the publication) [Perez-Perez 2009]; 0.01 s-1 for thioredoxin A (pH 7.0, temperature not specified in the publication) [Perez-Perez 2009]; 0.01 s-1 for thioredoxin Q (pH 7.0, temperature not specified in the publication) [Perez-Perez 2009]; 0.015 s-1 for thioredoxin A (pH 7.0, temperature not specified in the publication) [Perez-Perez 2009]; 0.045 s-1 for thioredoxin B (pH 7.0, temperature not specified in the publication) [Perez-Perez 2009]; 0.063 s-1 for thioredoxin Q (pH 7.0, temperature not specified in the publication) [Perez-Perez 2009]; 0.072 s-1 for thioredoxin B (pH 7.0, temperature not specified in the publication) [Perez-Perez 2009]; 0.079 s-1 for thioredoxin Q (pH 7.0, temperature not specified in the publication) [Perez-Perez 2009]; 0.092 s-1 for thioredoxin A (pH 7.0, temperature not specified in the publication) [Perez-Perez 2009]; 0.099 s-1 for thioredoxin A (pH 7.0, temperature not specified in the publication) [Perez-Perez 2009]; 0.212 s-1 for thioredoxin B (pH 7.0, temperature not specified in the publication) [Perez-Perez 2009]
kcat/KM in Synechocystis sp. PCC 6803: 2 mM-1 s-1 for thioredoxin A (pH 7.0, temperature not specified in the publication) [Perez-Perez 2009]; 2 mM-1 s-1 for thioredoxin B (pH 7.0, temperature not specified in the publication) [Perez-Perez 2009]; 3 mM-1 s-1 for thioredoxin B (pH 7.0, temperature not specified in the publication) [Perez-Perez 2009]; 6 mM-1 s-1 for thioredoxin A (pH 7.0, temperature not specified in the publication) [Perez-Perez 2009]; 9.7 mM-1 s-1 for thioredoxin B (pH 7.0, temperature not specified in the publication) [Perez-Perez 2009]; 10 mM-1 s-1 for thioredoxin A (pH 7.0, temperature not specified in the publication) [Perez-Perez 2009]; 11 mM-1 s-1 for thioredoxin A (pH 7.0, temperature not specified in the publication) [Perez-Perez 2009]; 13 mM-1 s-1 for thioredoxin B (pH 7.0, temperature not specified in the publication) [Perez-Perez 2009]; 22 mM-1 s-1 for thioredoxin A (pH 7.0, temperature not specified in the publication) [Perez-Perez 2009]; 39 mM-1 s-1 for thioredoxin Q (pH 7.0, temperature not specified in the publication) [Perez-Perez 2009]; 54 mM-1 s-1 for thioredoxin Q (pH 7.0, temperature not specified in the publication) [Perez-Perez 2009]; 85 mM-1 s-1 for thioredoxin Q (pH 7.0, temperature not specified in the publication) [Perez-Perez 2009]
Expression in Synechocystis sp. PCC 6803: down-regulated (following the addition of 1 mM hydrogen peroxide to Synechocystis cultures, the transcript level of the gene decreases during the first 15 min and thereafter increases to the initial levels) [Perez-Perez 2009]; up-regulated (following the addition of 1 mM hydrogen peroxide to Synechocystis cultures, the transcript level of the gene decreases during the first 15 min and thereafter increases to the initial levels) [Perez-Perez 2009]; up-regulated (following the addition of 1 mM hydrogen peroxide to Synechocystis cultures, the transcript level of the gene decreases during the first 15 min and thereafter increases to the initial levels. Induction of the 2-cys prx gene in response to high light intensity) [Perez-Perez 2009]; up-regulated (following the addition of 1 mM hydrogen peroxide to Synechocystis cultures, the transcript level of the gene decreases during the first 15 min and thereafter increases to the initial levels. The transcript level of the prxII gene increases during nitrogen starvation) [Perez-Perez 2009]
Cloning in Synechocystis sp. PCC 6803: expression in Escherichia coli [Perez-Perez 2009]
Substrates and products in Saccharolobus solfataricus: H2O2 + reduced thioredoxin -> H2O + oxidized thioredoxin (H2O2 is the preferred substrate compared to tert-butyl hydroperoxide) [Limauro 2008]; tert-butyl hydroperoxide + reduced thioredoxin -> tert-butanol + oxidized thioredoxin + H2O (H2O2 is the preferred substrate compared to tert-butyl hydroperoxide) [Limauro 2008]; H2O2 + dithiothreitol -> H2O + oxidized dithiothreitol [DAmbrosio 2009]; H2O2 + reduced dithiothreitol -> H2O + oxidized dithiothreitol [Limauro 2010]
Cofactors in Saccharolobus solfataricus: thioredoxin [Limauro 2008]
Variants in Saccharolobus solfataricus: C45S (mutation in cysteine 45 results in complete loss of DTT-dependent peroxidase activity) [DAmbrosio 2009]; C50S (the C50S mutant enzyme retains almost all the activity of the wild-type enzyme (DTT-dependent peroxidase activity). Unlike the wild-type enzyme, the mutant enzyme is able to form in vitro a homodimer via an intermolecular disulfide bond) [DAmbrosio 2009]; C45S (inactive in assay with H2O2 and reduced dithiothreitol) [Limauro 2010]; C50S (still active in assay with H2O2 and reduced dithiothreitol. Mutant enzyme occurs in a dimeric and a tetrameric form) [Limauro 2010]
Subunits in Saccharolobus solfataricus: dimer (Bcp1, gel filtration) [Limauro 2008]; dimer (Bcp3, gel filtration) [Limauro 2008]; monomer (Bcp4, gel filtration) [Limauro 2008]; x * 18525, calculated from sequence [DAmbrosio 2009]; dimer [Limauro 2010]
Molecular weight in Saccharolobus solfataricus: 16980 Da (Bcp3, calculated from amino acid sequence) [Limauro 2008]; 17460 Da (Bcp1, calculated from amino acid sequence) [Limauro 2008]; 17460 Da (Bcp4, calculated from amino acid sequence) [Limauro 2008]; 18000 Da (Bcp1, SDS-PAGE) [Limauro 2008]; 18040 Da (Bcp3, MALDI-TOF mass spectrometry) [Limauro 2008]; 18530 Da (Bcp1, MALDI-TOF mass spectrometry) [Limauro 2008]; 18530 Da (Bcp4, MALDI-TOF mass spectrometry) [Limauro 2008]; 18525 Da (x * 18525, calculated from sequence) [DAmbrosio 2009]
pH optimum in Saccharolobus solfataricus: 7 (assay at) [DAmbrosio 2009, Limauro 2010]
Temperature optimum in Saccharolobus solfataricus: 85 °C [Limauro 2008]; 85 °C (Bcp1 and Bcp3) [Limauro 2008]; 95-100 °C [Limauro 2008]; 95-100 °C (Bcp4) [Limauro 2008]; 80 °C (assay at) [DAmbrosio 2009, Limauro 2010]
pI in Saccharolobus solfataricus: 7.65 (Bcp4, calculated from amino acid sequence) [Limauro 2008]; 7.73 (Bcp1, calculated from amino acid sequence) [Limauro 2008]; 8.84 (Bcp3, calculated from amino acid sequence) [Limauro 2008]
Thermal stability in Saccharolobus solfataricus: 80-100 °C (Bcp1 shows no loss of activity after 2 h incubation at 80°C, displays a half-life of 2 h at 95°C but after a 60 min incubation at 100°C its relative activity drops to 20% of the starting value) [Limauro 2008]; 80-100 °C (Bcp3 shows no loss of activity after 2 h incubation at 80°C, after 2 h at 95°C relative activity drops to 60%) [Limauro 2008]; 80-100 °C (Bcp4 shows no loss of activity after 2 h incubation at 80°C, after 2 h at 95°C relative activity drops to 92%) [Limauro 2008]
Organic solvents in Saccharolobus solfataricus: urea (Bcp4 retains 50% of its activity after a 30 min incubation in 6 M urea) [Limauro 2008]
Crystal structure in Saccharolobus solfataricus: hanging-drop vapor-diffusion method, crystal structure at 2.15 A, resolution of the C45S/C50S double mutant [DAmbrosio 2009]; hanging-drop vapor-diffusion method, C45S/C50S double mutant crystallizes in the space group P2(1) with four molecules per asymmetric unit [Limauro 2010]
Cloning in Saccharolobus solfataricus: expressed in Escherichia coli [Limauro 2008]; mutant enzymes are overproduced in soluble form as fusion with a C-terminal eight-residue histidine tag in Escherichia coli BL21 [DAmbrosio 2009]
Purification in Saccharolobus solfataricus: HisTrap HP column chromatography, Resource S column chromatography, and Resource Q column chromatography [Limauro 2008]
Substrates and products in Taiwanofungus camphoratus: tert-butyl hydroperoxide + reduced dithiothreitol -> tert-butanol + oxidized dithiothreitol [Wen 2007]; H2O2 + dithiothreitol -> H2O + oxidized dithiothreitol [Huang 2007]; H2O2 + reduced thioredoxin -> H2O + oxidized thioredoxin [Liau 2010]
Cofactors in Taiwanofungus camphoratus: thioredoxin [Liau 2010]
Activators (+) in Taiwanofungus camphoratus: dithiothreitol (dithiothreitol is capable of reducing the oxidised form of the Prx1 to regenerate its activity) [Liau 2010]; Prx1's ability to remove H2O2 is not supported by the presence of 1 mM GSH [Liau 2010]
Inhibitors (-) in Taiwanofungus camphoratus: imidazole (approximately 70% of the Prx activity is lost in the presence of 0.4 M imidazole or higher. The presence of 1.6 M imidazole seems to promote protein degradation) [Wen 2007]; SDS (activity is lost completely in the presence of 1% SDS or higher) [Wen 2007]; imidazole (0.1 M, 50% inhibition) [Huang 2007]; SDS (1%, slight decrease in activity) [Huang 2007]
Source tissue in Taiwanofungus camphoratus: fruit body [Wen 2007, Huang 2007, Liau 2010]
Subunits in Taiwanofungus camphoratus: x * 25000, SDS-PAGE [Wen 2007]; x * 25081, calculated from sequence [Wen 2007]; dimer (2 * 21000, SDS-PAGE) [Huang 2007]; dimer (2 * 20965, calculated from sequence) [Huang 2007]
Molecular weight in Taiwanofungus camphoratus: 25000 Da (x * 25000, SDS-PAGE) [Wen 2007]; 25081 Da (x * 25081, calculated from sequence) [Wen 2007]; 20965 Da (2 * 20965, calculated from sequence) [Huang 2007]; 21000 Da (2 * 21000, SDS-PAGE) [Huang 2007]; 23000 Da (Prx1 monomer, SDS-PAGE) [Liau 2010]
pH optimum in Taiwanofungus camphoratus: 9 [Wen 2007]
pH range in Taiwanofungus camphoratus: 5.4-9 (no activity at or below pH 5.4, optimal activity at pH 9.0) [Wen 2007]
pI in Taiwanofungus camphoratus: 5.9 (calculated from sequence) [Huang 2007]
pH stability in Taiwanofungus camphoratus: 7.8-10.2 (37°C, 30 min, stable) [Wen 2007]; 5-11 (37°C, 30 min, stable) [Huang 2007]; 5-11 (the enzyme is stable under a broad pH range from 5.0 to 11.0) [Liau 2010]
Thermal stability in Taiwanofungus camphoratus: 60 °C (half-life: 15.5 min) [Wen 2007]; 60 °C (2 min, Prx retains 68% activity) [Huang 2007]; 60 °C (the enzyme retains 60% activity at 60°C for 2.5 min) [Liau 2010]
Stability in Taiwanofungus camphoratus: 1.6 M imidazole seems to promote protein degradation [Wen 2007]; sensitive to trypsin and chymotrypsin treatment. Very little or no activity detected after 40 min incubation with either protease [Wen 2007]; susceptible to chymotrypsin treatment but resistant to digestion by trypsin. The enzyme retains approximately 65%, 50%, and 40% activity after treating with chymotrypsin for 1, 2, and 3 h, respectively [Huang 2007]; the enzyme shows 57% activity after 40 min of incubation at 37°C with trypsin, the enzyme shows 46% activity after 20 min of incubation at 37°C with one-tenth its weight of chymotrypsin, the enzyme retains about 45% activity in 0.2 M imidazole [Liau 2010]
Organic solvents in Taiwanofungus camphoratus: SDS (the enzyme retains 40.5% activity in 2% (w/v) SDS) [Liau 2010]
Cloning in Taiwanofungus camphoratus: expression in Escherichia coli [Wen 2007]; coding region is subcloned into pAVD10, transformed into Escherichia coli, and expressed as a His-tagged fusion protein [Huang 2007]; expressed in Escherichia coli C43(DE3) cells [Liau 2010]
Purification in Taiwanofungus camphoratus: recombinant [Huang 2007]; Ni-NTA Sepharose column chromatography [Liau 2010]
Natural substrates and products in Plasmodium falciparum: 1-Cys peroxiredoxin protects DNA from degradation by reactive O2 species in presence of low molecular mass thiols such as dithiothreitol and glutathione [Krnajski 2001]; after subjection to exogenous and endogenous oxidative stress, the Plasmodium falciparum blood stage form shows a marked elevation of PfTrx-Px1 mRNA and protein levels consistent with the structure of related proteins [Akerman 2003]; the enzyme is involved in the detoxification of reactive oxygen species and of reactive nitrogen species [Nickel 2005]
Substrates and products in Plasmodium falciparum: H2O2 + thioredoxin -> ? (1-Cys peroxiredoxin is less active than 2-Cys peroxiredoxin) [Krnajski 2001]; H2O2 + reduced thioredoxin -> H2O + oxidized thioredoxin (ping-pong kinetics) [Akerman 2003]; H2O2 + reduced plasmoredoxin -> H2O + oxidized plasmoredoxin [Nickel 2005]; H2O2 + reduced thioredoxin -> H2O + oxidized thioredoxin [Nickel 2005, Trujillo 2008]; PfTPx1 also possesses peroxynitrite reductase activity [Nickel 2005]; H2O2 + reduced thioredoxin -> H2O + oxidized thioredoxin (the peroxiredoxin preferrs PfTrx2 to PfTrx1 as a reducing partner) [Boucher 2006]; cumene hydroperoxide is not accepted as a substrate [Boucher 2006]; tert-butyl hydroperoxide + reduced thioredoxin -> tert-butanol + oxidized thioredoxin + H2O (the peroxiredoxin preferrs PfTrx2 to PfTrx1 as a reducing partner) [Boucher 2006]; H2O2 + tryparedoxin -> H2O + oxidized tryparedoxin [Trujillo 2008]; peroxynitrite + paredoxin -> ? [Trujillo 2008]; tert-butyl hydroperoxide + peroxynitrite -> ? [Trujillo 2008]
Cofactors in Plasmodium falciparum: thioredoxin [Trujillo 2008]
KM in Plasmodium falciparum: 0.00078 mM for H2O2 (pH 7.6, 30°C) [Akerman 2003]; 0.0189 mM for thioredoxin (pH 7.6, 30°C) [Akerman 2003]
kcat in Plasmodium falciparum: 1.67 s-1 for H2O2 (pH 7.6, 30°C) [Akerman 2003]; 9.65 s-1 for thioredoxin (pH 7.6, 30°C) [Akerman 2003]
Localisation in Plasmodium falciparum: mitochondrion [Boucher 2006]
Variants in Plasmodium falciparum: C170A (kcat/Km of mutant enzyme is reduced for thioredoxin as a substrate approximately 50fold. In contrast to the wildtype enzyme, covalently linked dimers are not formed) [Nickel 2005]
Subunits in Plasmodium falciparum: x * 21800, 2-Cys peroxiredoxin, calculation from nucleotide sequence [Krnajski 2001]; x * 24700, 1-Cys peroxiredoxin, calculation from nucleotide sequence [Krnajski 2001]; decamer (consisting of pentamers of homodimers that have a doughnut-like shape) [Akerman 2003]; no dimeric form detectable [Akerman 2003]; dimer [Nickel 2005]; the enzyme occurs in both dimeric and decameric forms when purified under non-reducing conditions [Boucher 2006]
Molecular weight in Plasmodium falciparum: 21800 Da (x * 21800, 2-Cys peroxiredoxin, calculation from nucleotide sequence) [Krnajski 2001]; 24700 Da (x * 24700, 1-Cys peroxiredoxin, calculation from nucleotide sequence) [Krnajski 2001]; 400000 Da (gel filtration) [Akerman 2003]
Crystal structure in Plasmodium falciparum: sitting-drop vapour diffusion [Boucher 2006]
Substrates and products in Haliotis discus discus: H2O2 + reduced thioredoxin -> H2O + oxidized thioredoxin [Pushpamali 2008, Nikapitiya 2009]; tert-butyl hydroperoxide + reduced thioredoxin -> tert-butanol + oxidized thioredoxin + H2O [Pushpamali 2008]; cumene hydroperoxide + reduced thioredoxin -> 2-phenylpropan-2-ol + oxidized thioredoxin + H2O [Nikapitiya 2009]
Cofactors in Haliotis discus discus: thioredoxin [Pushpamali 2008, Nikapitiya 2009]
Activators (+) in Haliotis discus discus: dithiothreitol (in the H2O2 reduction assay, AbTPx1 shows the ability to remove H2O2 without the presence of dithiothreitol. However, removal of H2O2 is promoted with the presence of dithiothreitol) [Pushpamali 2008]; dithiothreitol (in the H2O2 reduction assay, AbTPx2 shows the ability to remove H2O2 without the presence of dithiothreitol. However, removal of H2O2 is promoted with the presence of dithiothreitol) [Pushpamali 2008]; AbTPx1 gene expression is induced by oxidative stress [Pushpamali 2008]; AbTPx2 gene expressions is induced by oxidative stress [Pushpamali 2008]
Inhibitors (-) in Haliotis discus discus: during exposure to haemorrhagic septicaemia virus, HdPrxVI mRNA transcription is downregulated in the gill [Nikapitiya 2009]
Source tissue in Haliotis discus discus: abductor [Pushpamali 2008, Nikapitiya 2009]; abductor muscle [Pushpamali 2008]; alimentary canal [Pushpamali 2008, Nikapitiya 2009]; gill [Pushpamali 2008, Nikapitiya 2009]; mantle [Pushpamali 2008, Nikapitiya 2009]; hepatopancreas [Nikapitiya 2009]; PrxVI mRNA is constitutively expressed in all tissues in a tissue-specific manner [Nikapitiya 2009]
Molecular weight in Haliotis discus discus: 64500 Da (recombinant protein, SDS-PAGE) [Pushpamali 2008]; 70500 Da (recombinant protein, SDS-PAGE) [Pushpamali 2008]; 24000 Da (estimated from amino acid sequence) [Nikapitiya 2009]
pH optimum in Haliotis discus discus: 8 [Pushpamali 2008]
pH range in Haliotis discus discus: 4-10 [Pushpamali 2008]
Temperature optimum in Haliotis discus discus: 37 °C [Pushpamali 2008]
pI in Haliotis discus discus: 5.7 (calculated from amino acid sequence) [Pushpamali 2008]; 6 (calculated from amino acid sequence) [Pushpamali 2008]; 7.3 (calculated from amino acid sequence) [Nikapitiya 2009]
Thermal stability in Haliotis discus discus: 30-90 °C (H2O2 reduction activity increases from 30 to 37°C and gradually decreases from 37 to 90°C) [Pushpamali 2008]
Cloning in Haliotis discus discus: expressed in Escherichia coli BL21 (DE3) cells [Pushpamali 2008]; expressed in Escherichia coli BL21(DE3) cells [Nikapitiya 2009]
Purification in Haliotis discus discus: amylose resin column chromatography [Pushpamali 2008]
Natural substrates and products in Toxoplasma gondii: peroxidases belonging to the class of 1-Cys and 2-Cys peroxiredoxins play crucial roles in maintaining redox balance. TgTrx-Px1 is an extremely potent antioxidant [Akerman 2005]
Substrates and products in Toxoplasma gondii: H2O2 + reduced thioredoxin -> H2O + oxidized thioredoxin (ping-pong mechanism) [Akerman 2005]; tert-butyl hydroperoxide + reduced thioredoxin -> tert-butanol + oxidized thioredoxin + H2O [Akerman 2005]
Inhibitors (-) in Toxoplasma gondii: tert-butyl hydroperoxide (substrate inhibition) [Akerman 2005]
KM in Toxoplasma gondii: 0.00004 mM for tert-butyl hydroperoxide [Akerman 2005]; 0.00038 mM for H2O2 [Akerman 2005]; 0.0042 mM for thioredoxin [Akerman 2005]
kcat in Toxoplasma gondii: 0.83 s-1 for H2O2 [Akerman 2005]; 2.79 s-1 for tert-butyl hydroperoxide [Akerman 2005]
Localisation in Toxoplasma gondii: cytosol [Akerman 2005]; apicoplast [Mastud 2019]; apicoplast (the nuclear-encoded protein TgTPx1/2 is trafficked to the apicoplast via a secretory route through the endoplasmic reticulum and to the mitochondrion via a non-secretory pathway comprising of translocon uptake. The signals for apicoplast and mitochondrial trafficking lie in the N-terminal 50 amino acids of the protein and are overlapping) [Mastud 2019]; mitochondrion [Mastud 2019]; mitochondrion (the nuclear-encoded protein TgTPx1/2 is trafficked to the apicoplast via a secretory route through the endoplasmic reticulum and to the mitochondrion via a non-secretory pathway comprising of translocon uptake. The signals for apicoplast and mitochondrial trafficking lie in the N-terminal 50 amino acids of the protein and are overlapping) [Mastud 2019]
Source tissue in Toxoplasma gondii: tachyzoite [Akerman 2005]
Subunits in Toxoplasma gondii: decamer (10 * 24600, TgTrx-Px1, SDS-PAGE) [Akerman 2005]; dimer (1 * 26500, TgTrx-Px2, SDS-PAGE) [Akerman 2005]; hexamer (1 * 26500, TgTrx-Px2, SDS-PAGE) [Akerman 2005]; monomer (1 * 26500, TgTrx-Px2, SDS-PAGE) [Akerman 2005]; x * 26000, HA-tagged processed enzyme, SDS-PAGE [Mastud 2019]; x * 40000, HA-tagged full-length preprocessed enzyme, SDS-PAGE [Mastud 2019]
Molecular weight in Toxoplasma gondii: 24600 Da (10 * 24600, TgTrx-Px1, SDS-PAGE) [Akerman 2005]; 25000 Da (TgTrx-Px2 monomer, gel filtration) [Akerman 2005]; 26500 Da (1 * 26500, TgTrx-Px2, SDS-PAGE) [Akerman 2005]; 52000 Da (TgTrx-Px2 dimer, gel filtration) [Akerman 2005]; 150000 Da (TgTrx-Px2 hexamer, gel filtration) [Akerman 2005]; 250000 Da (TgTrx-Px1 decamer, gel filtration) [Akerman 2005]
Cloning in Toxoplasma gondii: TgTrx-Px1 and TgTrx-Px2, expression in Escherichia coli [Akerman 2005]
Substrates and products in Pisum sativum: H2O2 + dithiothreitol -> H2O + oxidized dithiothreitol [Bernier-Villamor 2004]; thioredoxin m is more efficent than thioredoxin f in reducing the enzyme [Bernier-Villamor 2004]; tert-butyl hydroperoxide + dithiothreitol -> tert-butanol + oxidized dithiothreitol [Bernier-Villamor 2004]; H2O2 + reduced thioredoxin -> H2O + oxidized thioredoxin [Barranco-Medina 2007]
Cofactors in Pisum sativum: thioredoxin (thioredoxin m is more efficent than thioredoxin f in reducing the enzyme) [Bernier-Villamor 2004]; thioredoxin [Barranco-Medina 2007]
Activators (+) in Pisum sativum: Cd2+ (stimulates enzyme expression) [Barranco-Medina 2007]; Na+ (Na+ at 25 mM stimulates expression of PrxII F) [Barranco-Medina 2007]
KM in Pisum sativum: 0.0276 mM for H2O2 [Bernier-Villamor 2004]; 0.0186 mM for H2O2 (wild type enzyme, in 25 mM Tris-HCl (pH 8)) [Barranco-Medina 2007]
kcat in Pisum sativum: 0.69 s-1 for H2O2 [Bernier-Villamor 2004]; 10.6 s-1 for H2O2 (wild type enzyme, in 25 mM Tris-HCl (pH 8)) [Barranco-Medina 2007]
Localisation in Pisum sativum: mitochondrion [Barranco-Medina 2007]
Source tissue in Pisum sativum: leaf [Barranco-Medina 2007]; root [Barranco-Medina 2007]
Variants in Pisum sativum: C48S (12% activity compared to the wild type enzyme) [Barranco-Medina 2007]; C59S (inactive) [Barranco-Medina 2007]
Subunits in Pisum sativum: x * 21913, calculation from nucleotide sequence [Bernier-Villamor 2004]; the transition dimer-decamer produced in vitro between pH 7.5 and 8.0 suggests that a great change in the enzyme quarternary structure of the enzyme may take place in the chloroplast during the dark-light transition. The dimer-decamer equilibrium depends on NaCl concentration and concentration of dithiothreitol [Bernier-Villamor 2004]; dimer (2 * 20000, SDS-PAGE) [Barranco-Medina 2007]
Molecular weight in Pisum sativum: 21913 Da (x * 21913, calculation from nucleotide sequence) [Bernier-Villamor 2004]; 49000 Da (dimer, gel filtration) [Bernier-Villamor 2004]; 388000 Da (decamer, gel filtration) [Bernier-Villamor 2004]; 18570 Da (estimated from amino acid sequence) [Barranco-Medina 2007]; 18750 Da (mature enzyme, gel filtration) [Barranco-Medina 2007]; 20000 Da (2 * 20000, SDS-PAGE) [Barranco-Medina 2007]; 40000 Da (SDS-PAGE) [Barranco-Medina 2007]
pI in Pisum sativum: 4.9 (calculation from nucleotide sequence) [Bernier-Villamor 2004]; 5.92 (estimated from amino acid sequence) [Barranco-Medina 2007]
Cloning in Pisum sativum: expression using vector pET3d [Bernier-Villamor 2004]; expressed in Escherichia coli BL21 (DE3) cells [Barranco-Medina 2007]
Substrates and products in Treponema pallidum: 2 thioredoxin + cumene hydroperoxide -> thioredoxin disulfide + H2O + 2-phenylpropan-2-ol [Parsonage 2010]; 2 thioredoxin + H2O2 -> thioredoxin disulfide + 2 H2O [Parsonage 2010]; 2 thioredoxin + t-butyl hydroperoxide -> thioredoxin disulfide + H2O + t-butanol [Parsonage 2010]; TpAhpC is a broad specificity peroxiredoxin, substrate specificity, overview [Parsonage 2010]
Inhibitors (-) in Treponema pallidum: TpAhpC is relatively resistant to inactivation during turnover with hydroperoxide substrates [Parsonage 2010]
KM in Treponema pallidum: 0.0096 mM for cumene hydroperoxide (pH 7.0, 25°C, TpAhpC) [Parsonage 2010]; 0.012 mM for H2O2 (pH 7.0, 25°C, TpAhpC) [Parsonage 2010]; 0.0388 mM for thioredoxin (pH 7.0, 25°C, TpAhpC with cumene hydroperoxide) [Parsonage 2010]; 0.062 mM for thioredoxin (pH 7.0, 25°C, TpAhpC with H2O2) [Parsonage 2010]; 0.0794 mM for thioredoxin (pH 7.0, 25°C, TpAhpC with t-butyl hydroperoxide) [Parsonage 2010]; 0.104 mM for t-butyl hydroperoxide (pH 7.0, 25°C, TpAhpC) [Parsonage 2010]
kcat in Treponema pallidum: 9.8 s-1 for cumene hydroperoxide (pH 7.0, 25°C, TpAhpC) [Parsonage 2010]; 9.8 s-1 for thioredoxin (pH 7.0, 25°C, TpAhpC with cumene hydroperoxide) [Parsonage 2010]; 17 s-1 for H2O2 (pH 7.0, 25°C, TpAhpC) [Parsonage 2010]; 17 s-1 for thioredoxin (pH 7.0, 25°C, TpAhpC with H2O2) [Parsonage 2010]; 20.9 s-1 for t-butyl hydroperoxide (pH 7.0, 25°C, TpAhpC) [Parsonage 2010]; 20.9 s-1 for thioredoxin (pH 7.0, 25°C, TpAhpC with t-butyl hydroperoxide) [Parsonage 2010]
kcat/KM in Treponema pallidum: 200 mM-1 s-1 for t-butyl hydroperoxide (pH 7.0, 25°C, TpAhpC) [Parsonage 2010]; 250 mM-1 s-1 for thioredoxin (pH 7.0, 25°C, TpAhpC with cumene hydroperoxide) [Parsonage 2010]; 260 mM-1 s-1 for thioredoxin (pH 7.0, 25°C, TpAhpC with t-butyl hydroperoxide) [Parsonage 2010]; 270 mM-1 s-1 for thioredoxin (pH 7.0, 25°C, TpAhpC with H2O2) [Parsonage 2010]; 1000 mM-1 s-1 for cumene hydroperoxide (pH 7.0, 25°C, TpAhpC) [Parsonage 2010]; 1400 mM-1 s-1 for H2O2 (pH 7.0, 25°C, TpAhpC) [Parsonage 2010]
Function in Treponema pallidum: although this Tp peroxiredoxin closely resembles AhpC-like peroxidoxins, Treponema pallidum lacks AhpF, the typical reductant for such enzymes. Functionally, TpAhpC resembles largely eukaryotic, nonAhpC typical 2-Cys Prx proteins in using thioredoxin as an efficient electron donor and exhibiting broad specificity toward hydroperoxide substrates [Parsonage 2010]
Subunits in Treponema pallidum: reduced TpAhpC forms stable octamers or decamers in solution whereas oxidation generates a heterogeneous mixture of oligomeric species. TpAhpC undergoes redox-sensitive oligomer formation [Parsonage 2010]
pH optimum in Treponema pallidum: 7 (assay at) [Parsonage 2010]
Temperature optimum in Treponema pallidum: 25 °C (assay at) [Parsonage 2010]

Enzyme: EC 1.11.1.24: thioredoxin-dependent peroxiredoxin.
Protein in Synechocystis sp. PCC 6803: bcp (P72697), bcp (P72719), slr1139 (P73263), sll1621 (P73728), sll0755 (Q55624) [Perez-Perez 2009]
Names used in Synechocystis sp. PCC 6803: 1-Cys Prx [Perez-Perez 2009]; 2-Cys Prx [Perez-Perez 2009]; Prx Q1 [Perez-Perez 2009]; Prx Q2 [Perez-Perez 2009]; PrxII [Perez-Perez 2009]; sll0221 [Perez-Perez 2009]; sll0755 [Perez-Perez 2009]; sll1621 [Perez-Perez 2009]; slr0242 [Perez-Perez 2009]; slr1198 [Perez-Perez 2009]
Protein in Saccharolobus solfataricus: bcp-4 (Q97VL0), bcp-3 (Q97WG5), bcp-1 (Q97WP9) [Limauro 2008]; bcp-1 (Q97WP9) [DAmbrosio 2009]; bcp-4 (Q97VL0) [Limauro 2010]
Names used in Saccharolobus solfataricus: bacterioferritin comigratory protein [Limauro 2008]; Bcp1 (the isozyme is classified as a 2-Cys peroxiredoxin) [Limauro 2008]; Bcp3 (the isozyme is classified as a 1-Cys peroxiredoxin) [Limauro 2008]; Bcp4 (the isozyme is classified as a 2-Cys peroxiredoxin) [Limauro 2008]; DTT-dependent peroxidase [DAmbrosio 2009]; Bcp4 [Limauro 2010]; SSO2613 (locus name) [Limauro 2010]
Protein in Taiwanofungus camphoratus: A1KZ88 [Wen 2007]; A1KXU3 (i.e. Taiwanofungus camphoratus) [Huang 2007]; prx1 (A1KXR1) [Liau 2010]
Names used in Taiwanofungus camphoratus: 1-Cys peroxiredoxin [Wen 2007]; Ac-1-Cys Prx [Wen 2007]; 2-Cys Prx [Huang 2007]; thioredoxin peroxidase [Huang 2007]; Prx1 (2-Cys peroxiredoxin isozyme) [Liau 2010]
Protein in Plasmodium falciparum: Q9GSV3, tpx1 (Q9N699) (Q9GSV3: 1-Cys peroxiredoxin; tpx1 (Q9N699): 2-Cys peroxiredoxin) [Krnajski 2001]; 3D7 [Akerman 2003]; studied in [Nickel 2005, Boucher 2006, Trujillo 2008]
Names used in Plasmodium falciparum: 2-Cys peroxiredoxin [Akerman 2003, Nickel 2005]; PfTrx-Px1 [Akerman 2003]; TPx1 [Nickel 2005, Trujillo 2008]; PfTrx-Px2 [Boucher 2006]; Prx [Trujillo 2008]; thioredoxin peroxidase 1 [Trujillo 2008]; TPx I [Trujillo 2008]
Protein in Haliotis discus discus: B1N693, B1N694 (B1N693: disk abalone; B1N694: disk abalone) [Pushpamali 2008]; B6RB12 [Nikapitiya 2009]
Names used in Haliotis discus discus: AbTPx1 (isozyme) [Pushpamali 2008]; AbTPx2 (isozyme) [Pushpamali 2008]; peroxiredoxin [Pushpamali 2008]; Prx [Pushpamali 2008]; thioredoxin peroxidase [Pushpamali 2008]; peroxiredoxin 6 (a member of 1-Cys peroxiredoxins) [Nikapitiya 2009]; PrxVI [Nikapitiya 2009]
Protein in Toxoplasma gondii: studied in [Akerman 2005, Mastud 2019]
Names used in Toxoplasma gondii: 1-Cys peroxiredoxin [Akerman 2005]; 2-Cys peroxiredoxin [Akerman 2005]; TgTrx-Px1 [Akerman 2005]; TgTrx-Px2 [Akerman 2005]; tgTPx1/2 [Mastud 2019]; thioredoxin peroxidase 1/2 [Mastud 2019]; TPx1/2 [Mastud 2019]
Protein in Pisum sativum: studied in [Bernier-Villamor 2004]; A0ZXY5 [Barranco-Medina 2007]
Names used in Pisum sativum: 2-Cys peroxiredoxin [Bernier-Villamor 2004]; 2-Cys Prx [Bernier-Villamor 2004]; PrxII F [Barranco-Medina 2007]
Protein in Treponema pallidum: TP_0509 (O83522) (gene TP0509) [Parsonage 2010]
Names used in Treponema pallidum: AhpC-like peroxiredoxin [Parsonage 2010]; AhpC-like Prx [Parsonage 2010]; alkyl hydroperoxide reductase [Parsonage 2010]; the enzyme belongs to the peroxiredoxin enzyme family [Parsonage 2010]; TP0509 [Parsonage 2010]; typical 2-Cys Prx [Parsonage 2010]

References:
[Akerman 2005] Akerman, S.E.; Müller, S. Peroxiredoxin-linked detoxification of hydroperoxides in Toxoplasma gondii (2005), J. Biol. Chem., 280, 564-570.
[Bernier-Villamor 2004] Bernier-Villamor, L.; Navarro, E.; Sevilla, F.; Lazaro, J.J. Cloning and characterization of a 2-Cys peroxiredoxin from Pisum sativum (2004), J. Exp. Bot., 55, 2191-2199.
[Krnajski 2001] Krnajski, Z.; Walter, R.D.; Muller, S. Isolation and functional analysis of two thioredoxin peroxidases (peroxiredoxins) from Plasmodium falciparum (2001), Mol. Biochem. Parasitol., 113, 303-308.
[Akerman 2003] Akerman, S.E.; Müller, S. 2-Cys peroxiredoxin PfTrx-Px1 is involved in the antioxidant defence of Plasmodium falciparum (2003), Mol. Biochem. Parasitol., 130, 75-81.
[Wen 2007] Wen, L.; Huang, H.M.; Juang, R.H.; Lin, C.T. Biochemical characterization of 1-Cys peroxiredoxin from Antrodia camphorata (2007), Appl. Microbiol. Biotechnol., 73, 1314-1322.
[Huang 2007] Huang, J.K.; Ken, C.F.; Huang, H.M.; Lin, C.T. Biochemical characterization of a novel 2-Cys peroxiredoxin from Antrodia camphorata (2007), Appl. Microbiol. Biotechnol., 74, 84-92.
[Nickel 2005] Nickel, C.; Trujillo, M.; Rahlfs, S.; Deponte, M.; Radi, R.; Becker, K. Plasmodium falciparum 2-Cys peroxiredoxin reacts with plasmoredoxin and peroxynitrite (2005), Biol. Chem., 386, 1129-1136.
[Boucher 2006] Boucher, I.W.; McMillan, P.J.; Gabrielsen, M.; Akerman, S.E.; Brannigan, J.A.; Schnick, C.; Brzozowski, A.M.; Wilkinson, A.J.; Mueller, S. Structural and biochemical characterization of a mitochondrial peroxiredoxin from Plasmodium falciparum (2006), Mol. Microbiol., 61, 948-959.
[Limauro 2008] Limauro, D.; Pedone, E.; Galdi, I.; Bartolucci, S. Peroxiredoxins as cellular guardians in Sulfolobus solfataricus: characterization of Bcp1, Bcp3 and Bcp4 (2008), FEBS J., 275, 2067-2077.
[Barranco-Medina 2007] Barranco-Medina, S.; Krell, T.; Finkemeier, I.; Sevilla, F.; Lazaro, J.J.; Dietz, K.J. Biochemical and molecular characterization of the mitochondrial peroxiredoxin PsPrxII F from Pisum sativum (2007), Plant Physiol. Biochem., 45, 729-739.
[Pushpamali 2008] Pushpamali, W.A.; De Zoysa, M.; Kang, H.S.; Oh, C.H.; Whang, I.; Kim, S.J.; Lee, J. Comparative study of two thioredoxin peroxidases from disk abalone (Haliotis discus discus): cloning, recombinant protein purification, characterization of antioxidant activities and expression analysis (2008), Fish Shellfish Immunol., 24, 294-307.
[Nikapitiya 2009] Nikapitiya, C.; De Zoysa, M.; Whang, I.; Kim, C.G.; Lee, Y.H.; Kim, S.J.; Lee, J. Molecular cloning, characterization and expression analysis of peroxiredoxin 6 from disk abalone Haliotis discus discus and the antioxidant activity of its recombinant protein (2009), Fish Shellfish Immunol., 27, 239-249.
[Liau 2010] Liau, Y.; Chen, Y.; Lin, C.; Huang, J.; Lin, C. Characterisation of 2-Cys peroxiredoxin isozyme (Prx1) from Taiwanofungus camphorata (Niu-chang-chih): Expression and enzyme properties (2010), Food Chem., 119, 154-160.
[Trujillo 2008] Trujillo, M.; Ferrer-Sueta, G.; Radi, R. Kinetic studies on peroxynitrite reduction by peroxiredoxins (2008), Methods Enzymol., 441, 173-196.
[Parsonage 2010] Parsonage, D.; Desrosiers, D.C.; Hazlett, K.R.; Sun, Y.; Nelson, K.J.; Cox, D.L.; Radolf, J.D.; Poole, L.B. Broad specificity AhpC-like peroxiredoxin and its thioredoxin reductant in the sparse antioxidant defense system of Treponema pallidum (2010), Proc. Natl. Acad. Sci. USA, 107, 6240-6245.
[DAmbrosio 2009] DAmbrosio, K.; Limauro, D.; Pedone, E.; Galdi, I.; Pedone, C.; Bartolucci, S.; De Simone, G. Insights into the catalytic mechanism of the Bcp family: Functional and structural analysis of Bcp1 from Sulfolobus solfataricus (2009), Proteins Struct. Funct. Bioinform., 76, 995-1006.
[Limauro 2010] Limauro, D.; D'Ambrosio, K.; Langella, E.; de Simone, G.; Galdi, I.; Pedone, C.; Pedone, E.; Bartolucci, S. Exploring the catalytic mechanism of the first dimeric Bcp: Functional, structural and docking analyses of Bcp4 from Sulfolobus solfataricus (2010), Biochimie, 92, 1435-1444.
[Perez-Perez 2009] Perez-Perez, M.E.; Mata-Cabana, A.; Sanchez-Riego, A.M.; Lindahl, M.; Florencio, F.J. A comprehensive analysis of the peroxiredoxin reduction system in the cyanobacterium Synechocystis sp. strain PCC 6803 reveals that all five peroxiredoxins are thioredoxin dependent (2009), J. Bacteriol., 191, 7477-7489 .
[Mastud 2019] Mastud, P.; Patankar, S. An ambiguous N-terminus drives the dual targeting of an antioxidant protein Thioredoxin peroxidase (TgTPx1/2) to endosymbiotic organelles in Toxoplasma gondii (2019), PeerJ, 7, e7215 .